CLIC1 (CLIC family member 1)
Homo sapiens, PhosphoSitePlus regulatory sites

Protein type: Channel, chloride; Membrane protein, integral; Nuclear envelope
UniProt: O00299

Modified sites with a known effect (1):
- K131 acetylation: ALNDNLEkGLLKALK | domain GST_C_2 | function: protein stabilization; ubiquitination | process: carcinogenesis, induced; cell motility, induced; cell growth, induced | note: stabilizes CLIC1, inhibits ubiquitylation and degradation, K131R overexpression induces cancer cell proliferation, migration and invasion, and in vivo tumorigenesis | PMID 33469837
